EC 3.5.3.4: allantoicase

Other names: allantoate amidinohydrolase
Class: Hydrolases (EC 3.-.-.-) > Acting on carbon-nitrogen bonds, other than peptide bonds (EC 3.5.-.-) > In linear amidines (EC 3.5.3.-)
Reaction catalysed:
- allantoate + H2O = (S)-ureidoglycolate + urea
Rhea reactions: allantoate + H2O = (S)-ureidoglycolate + urea (RHEA:11016)
Comments:
- Also hydrolyzes (R)-ureidoglycolate to glyoxylate and urea.
Pathways recorded on its proteins:
- Nitrogen metabolism; (S)-allantoin degradation; (S)-ureidoglycolate from allantoate (aminidohydrolase route) (37)

Swiss-Prot proteins (37 in 35 organisms):
- Acinetobacter baumannii (strain AB0057): alc (B7ICG5)
- Acinetobacter baumannii (strain AB307-0294): alc (B7GV54)
- Acinetobacter baumannii (strain ACICU): alc (B2I1L5)
- Acinetobacter baumannii (strain ATCC 17978 / DSM 105126 / CIP 53.77 / LMG 1025 / NCDC KC755 / 5377): alc (A3MA02)
- Acinetobacter baumannii (strain AYE): alc (B0V9T8)
- Acinetobacter baumannii (strain SDF): alc (B0VP26)
- Acinetobacter baylyi (strain ATCC 33305 / BD413 / ADP1): alc (Q6F6Y1)
- Burkholderia mallei (strain ATCC 23344): alc1 (Q62JH0), alc2 (Q62H14)
- Burkholderia pseudomallei (strain K96243): alc1 (Q63T53), alc2 (Q63QS9)
- Chlamydomonas reinhardtii (Chlamydomonas smithii): EZY3 (P82678)
- Danio rerio (Zebrafish) (Brachydanio rerio): allc (Q6DGA6)
- Dictyostelium discoideum (Social amoeba): allC (Q54VL5)
- Neurospora crassa (strain ATCC 24698 / 74-OR23-1A / CBS 708.71 / DSM 1257 / FGSC 987): alc-1 (P18407)
- Nocardia farcinica (strain IFM 10152): alc (Q5YP02)
- Photobacterium profundum (strain SS9): alc (Q6LPX9)
- Pseudomonas aeruginosa (strain ATCC 15692 / DSM 22644 / CIP 104116 / JCM 14847 / LMG 12228 / 1C / PRS 101 / PAO1): alc (Q9I3J8)
- Pseudomonas aeruginosa (strain LESB58): alc (B7UW33)
- Pseudomonas aeruginosa (strain UCBPP-PA14): alc (Q02JZ8)
- Pseudomonas fluorescens (strain ATCC BAA-477 / NRRL B-23932 / Pf-5): alc (Q4K8H3)
- Pseudomonas fluorescens (strain Pf0-1): alc (Q3KFK9)
- Pseudomonas fluorescens (strain SBW25): alc (C3K0A7)
- Pseudomonas paraeruginosa (strain DSM 24068 / PA7) (Pseudomonas aeruginosa (strain PA7)): alc (A6V7Y9)
- Pseudomonas savastanoi pv. phaseolicola (strain 1448A / Race 6) (Pseudomonas syringae pv. phaseolicola (strain 1448A / Race 6)): alc (Q48KS4)
- Pseudomonas syringae pv. syringae (strain B728a): alc (Q4ZVG8)
- Pseudomonas syringae pv. tomato (strain ATCC BAA-871 / DC3000): alc (Q87YX4)
- Ralstonia nicotianae (strain ATCC BAA-1114 / GMI1000) (Ralstonia solanacearum): alc (Q8XUB7)
- Ralstonia pickettii (strain 12J): alc (B2UG65)
- Rhizobium meliloti (strain 1021) (Ensifer meliloti) (Sinorhizobium meliloti): alc (Q92VC1)
- Saccharomyces cerevisiae (strain ATCC 204508 / S288c) (Baker's yeast): DAL2 (P25335)
- Schizosaccharomyces pombe (strain 972 / ATCC 24843) (Fission yeast): SPAC1F7.09c (Q09913)
- Streptomyces avermitilis (strain ATCC 31267 / DSM 46492 / JCM 5070 / NBRC 14893 / NCIMB 12804 / NRRL 8165 / MA-4680): alc (Q82LL5)
- Streptomyces coelicolor (strain ATCC BAA-471 / A3(2) / M145): alc (Q9RKU4)
- Stutzerimonas stutzeri (strain A1501) (Pseudomonas stutzeri): alc (A4VP32)
- Xenopus laevis (African clawed frog): allc (Q9W6S5)
- Xenopus tropicalis (Western clawed frog) (Silurana tropicalis): allc (Q640T1)
